Organism: Homo sapiens
Source: CORUM
Cell line: Cystic fibrosis epithelial cells
Purification: coimmunoprecipitation
Reference: PMID 25626868

Subunits (2):
- CLCN2 (chloride voltage-gated channel 2): Chloride channel protein 2
- SCNN1G (sodium channel epithelial 1 subunit gamma): Amiloride-sensitive sodium channel subunit gamma

Complex: CLCN2-SCNN1G complex
These results suggest the ability of ClCN2 to negatively regulate sodium absorption through ENaC, supportingits role as a therapeutic target for the treatment of cystic fibrosis.
Synonyms: CICN2-ENaC gamma complex
Functions: regulation of sodium ion transmembrane transport
